Drug: Dicloxacillin sodium (USP)
KEGG drug D02137
Also called: Dicloxacillin sodium hydrate (JP19); Dycill (TN)

Properties:
Formula: C19H16Cl2N3O5S. Na. H2O
Exact mass: 509.0191
Mol weight: 510.32

Efficacy:
Antibacterial, Cell wall biosynthesis inhibitor

Targets:
penicillin binding protein

Pathways of the targets:
Peptidoglycan biosynthesis (ko00550)

Class:
Antibacterial
DG01710  beta-Lactam antibiotic
DG01713  Penicillin skeleton group
DG01480  Penicillin
DG01779  beta-Lactamase resistant penicillin

Classification:
Anatomical Therapeutic Chemical (ATC) classification > J ANTIINFECTIVES FOR SYSTEMIC USE > J01 ANTIBACTERIALS FOR SYSTEMIC USE > J01C BETA-LACTAM ANTIBACTERIALS, PENICILLINS > J01CF Beta-lactamase resistant penicillins > J01CF01 Dicloxacillin
USP drug classification > Antibacterials > Beta-lactam, Penicillins > Dicloxacillin
Drug groups > Antibacterial > DG01710  beta-Lactam antibiotic > DG01713  Penicillin skeleton group > DG01480  Penicillin > DG00540  Dicloxacillin
Drug groups > Antibacterial > DG01779  beta-Lactamase resistant penicillin > DG00540  Dicloxacillin
Drug classes > Antibacterial > DG01480  Penicillin
Antimicrobials > Antibacterials > Cell wall biosynthesis inhibitor, beta-lactam > beta-Lactamase resistant penicillin
Drugs listed in the Japanese Pharmacopoeia > Chemicals

Comment:
Same as: C13756
ATC code: J01CF01
Chemical structure group: DG00540
Product (DG00540): D02137<US>

Cross-references:
CAS: 13412-64-1
PubChem: 7849198
ChEBI: 52019
LigandBox: D02137
J-GLOBAL: J1.592.002E
